Kinetic measurements of one enzymatic reaction
Escherichia coli: phosphorylase (EC 2.4.1.1), malP (P00490). Source: Dissecting Differential Binding in the Forward and Reverse Reaction of Escherichia coli Maltodextrin Phosphorylase Using 2-Deoxyglucosyl Substrates (PMID 7905479).
  forward direction; pH 6.9, 30 °C; kcat/Km(alpha-1,4-(2-Deoxyglucosyl)-(glucose)4) 3000 ± 150 M^-1 s^-1, kcat 45 ± 2.25 s^-1, concentration(unknown compound) 1e-07 M, concentration(alpha-1,4-(2-Deoxyglucosyl)-(glucose)4) 0.0005 to 0.0075 M
  forward direction
  reverse direction; 30 °C; Km(alpha-2-Deoxyglucose 1-phosphate) 0.0033 ± 0.000165 M, kcat 73 ± 3.65 s^-1, kcat/Km(alpha-2-Deoxyglucose 1-phosphate) 2.2e+04 ± 1100 M^-1 s^-1
  reverse direction

Reaction: Phosphate + alpha-1,4-(2-Deoxyglucosyl)-(glucose)4 <-> Maltotetraose + alpha-2-Deoxyglucose 1-phosphate (SABIO-RK)